# NsrR regulon

Organism: Proteus mirabilis HI4320
Source: RegPrecise 3
Regulator type: Transcription factor
Regulation mode: repressor
Size: 8 genes in 6 operons
Method: comparative genomics reconstruction; positions are relative to the first gene's start codon

Regulated operons:
- hmp. Site: GTTGTATTAAAAATACATG at -61 (score 5.4). Genes: hmp (PMI1868): Flavohemoprotein (Hemoglobin-like protein) (Flavohemoglobin) (Nitric oxide dioxygenase) (EC 1.14.12.17).
- hcp-hcr. Site: GTTGCATATTTAATGCAAC at -58 (score 5.3). Genes: hcp (PMI2112): Hydroxylamine reductase (EC 1.7.-.-); hcr (PMI2111): NADH oxidoreductase hcr (EC 1.-.-.-).
- tehB. Site: GATGTATTTAAAATGCATC at -36 (score 6.1). Genes: tehB (PMI2116): Tellurite resistance protein TehB.
- yeaR-yoaG. Site: ATTGCATTTGAAATACTTC at -137 (score 5.1). Genes: yeaR (PMI0798): uncharacterized protein/domain, possibly involved in tellurite resistance; yoaG (PMI0797): uncharacterized protein/domain, possibly involved in tellurite resistance.
- ygbA. Sites: ATTGTTTGTTAAATAAAAT at -215 (score 3.7); AATGCATTTTAAATGCAAC at -38 (score 5.8). Genes: ygbA (PMI1959): hypothetical protein involved in nitrosative stress.
- sodB. Site: AATTCAGTTGAATTAGATG at -69 (score 3.5). Genes: sodB (PMI1397): Superoxide dismutase [Fe] (EC 1.15.1.1).

Biological process: Nitrosative stress response
Effector: Nitric oxide
Regulator family: Rrf2
Regulator locus tag: PMI3371
Regulog: NsrR - Enterobacteriales
